MNXR201159: reaction in the MetaNetX namespace

Reaction: alpha-D-glucose + D-glucose = nigerose + H2O
Mass and charge balanced.

The same reaction in each source database:
- Rhea 68800: nigerose + H2O = alpha-D-glucose + D-glucose
